Type: synthetic organic

Targets:
- dipeptidyl peptidase 4 [DPP4] (inhibitor, inhibition, selective; pKi 8.9; human; PMID 20684603)
- dipeptidyl peptidase 8 [DPP8] (inhibitor, inhibition; pKi 6.6; human; PMID 20684603)
- dipeptidyl peptidase 9 [DPP9] (inhibitor, inhibition; pKi 6.7; human; PMID 20684603)

Ligand: compound 24dd [PMID: 20684603]